Ortholog: coiled-coil domain-containing protein 92
KEGG ortholog K16452
Symbol: CCDC92

## Functional classification
- KEGG Orthology (KO) > Brite Hierarchies > Protein families: genetic information processing > Chromosome and associated proteins
- Chromosome and associated proteins > Eukaryotic type > Centrosome formation proteins > Centriole proteins

## Genes in model organisms
- Homo sapiens (human): CCDC92
- Mus musculus (house mouse): Ccdc92, Ccdc92b
- Caenorhabditis elegans (nematode): K01A2.10
- Rattus norvegicus (rat): Ccdc92, Ccdc92b
- Danio rerio (zebrafish): ccdc92bb, ccdc92ba, ccdc92

## References
- Chaki M et al. Exome capture reveals ZNF423 and CEP164 mutations, linking renal ciliopathies to DNA damage response signaling. Cell 150:533-48 (2012) doi:10.1016/j.cell.2012.06.028
